Pathway: spermidine metabolism
Organism: Arabidopsis thaliana (Mouse-ear cress)

Class: Amine and polyamine metabolism

Member: Spermidine coumaroyl-CoA acyltransferase, gene SCT (At2g25150), UniProt Q8GYW8, EC 2.3.1.249
  2 (E)-4-coumaroyl-CoA + spermidine = N(1),N(8)-bis(coumaroyl)-spermidine + 2 CoA + 2 H(+) [RHEA:45180] PMID:19168716
  Function: Spermidine coumaroyl-CoA acyltransferase that mediates the conversion of spermidine into dicoumaroyl-spermidine.
  Evidence for the pathway: experimental (PMID:19168716)
Member: Spermidine sinapoyl-CoA acyltransferase, gene SDT (At2g23510), UniProt O80467, EC 2.3.1.248
  2 (E)-sinapoyl-CoA + spermidine = N(1),N(8)-bis[(E)-sinapoyl]-spermidine + 2 CoA + 2 H(+) [RHEA:45168] PMID:19168716
  Evidence for the pathway: experimental (PMID:19168716)
